Reaction: Gda1 Hs [side 1] = Gda1 Hs [side 2]
Mass and charge balanced. Transport between compartments.
Compounds:
- Gda1 Hs (MNXM1104020; biggM:gda1_hs), C67H111N4O39*, charge -2, SMILES [*]C(=O)N[C@@H](CO[C@@H]1O[C@H](CO)[C@@H](O[C@@H]2O[C@H](CO)[C@H](O[C@@H]3O[C@H](CO)[C@H](O)[C@H](O[C@@H]4O[C@H](CO)[C@H](O)[C@H](O[C@]5(C(=O)[O-])C[C@H](O)[C@@H](NC(C)=O)[C@H]([C@H](O)[C@H](O)CO)O5)[C@H]4O)[C@H]3NC(C)=O)[C@H](O[C@]3(C(=O)[O-])C[C@H](O)[C@@H](NC(C)=O)[C@H]([C@H](O)[C@H](O)CO)O3)[C@H]2O)[C@H](O)[C@H]1O)[C@H](O)/C=C/CCCCCCCCCCCCC

The same reaction in each source database:
- BiGG: Gda1 Hs [model boundary] = Gda1 Hs [nucleus]

Names: Demand for Gda1

Source identifiers: BiGG DM_gda1_hs_n
MetaNetX MNXR155914
